FBXO3: innate immunity interactions
Curated in InnateDB. Organism: Homo sapiens.

- CUL1 interacts with FBXO3 (physical association). affinity chromatography technology, PMID 21145461; affinity chromatography technology, PMID 18809579; anti tag coimmunoprecipitation, epithelial cell, embryonic kidney cell line, PMID 21145461
- FBXL2 interacts with FBXO3 (physical association). anti bait coimmunoprecipitation, epithelial cell, cervical cancer cell line, PMID 24123678